Regulator: KLF9 (KLF transcription factor 9)
Species: Homo sapiens
Database: CollecTRI2
Regulator class: DNA-binding transcription factor
Content: signed links from curated resources and from text mining of abstracts (ExTRI2); counts in brackets are statements of an increase or a decrease

Activated targets (63):
- PRL (prolactin): ExTRI2; PMID 22993382
- CYP2D6 (cytochrome P450 family 2 subfamily D member 6 (gene/pseudogene)): ExTRI2; PMID 37916628, 25598084
- AXL (AXL receptor tyrosine kinase): ExTRI2; PMID 11953011
- COL4A2 (collagen type IV alpha 2 chain): ExTRI2; PMID 18783612
- PDCD5 (programmed cell death 5): ExTRI2, TRRUST (2 up, 0 down); PMID 24173774
- CEBPB (CCAAT enhancer binding protein beta): ExTRI2, NTNU Curated (4 up, 0 down); PMID 24220850
- SLC10A2 (solute carrier family 10 member 2): ExTRI2 (2 up, 0 down); PMID 35105957
- CYP7A1 (cytochrome P450 family 7 subfamily A member 1): ExTRI2, GEREDB, NTNU Curated (3 up, 0 down); PMID 10627496, 9875228
- KLF4 (KLF transcription factor 4): ExTRI2 (2 up, 1 down); PMID 21543766, 18783612, 32046384
- DIO1 (iodothyronine deiodinase 1): ExTRI2, NTNU Curated (3 up, 0 down); PMID 18426912
- TMEM38B (transmembrane protein 38B): ExTRI2; PMID 30282030
- BCAR3 (BCAR3 adaptor protein, NSP family member): ExTRI2; PMID 18783612
- EEF1A1 (eukaryotic translation elongation factor 1 alpha 1): GEREDB; PMID 9677307
- MYO10 (myosin X): ExTRI2; PMID 18783612
- CDKN1A (cyclin dependent kinase inhibitor 1A): ExTRI2, GEREDB, NTNU Curated (3 up, 0 down); PMID 11953011
- CDH1 (cadherin 1): ExTRI2 (5 up, 0 down); PMID 34354866, 30542730
- WNT4 (Wnt family member 4): ExTRI2; PMID 22993382
- PPARGC1A (PPARG coactivator 1 alpha): ExTRI2 (3 up, 0 down); PMID 32994275, 31033481, 31033478
- FSCN1 (fascin actin-bundling protein 1): ExTRI2; PMID 18783612
- YAP1 (Yes1 associated transcriptional regulator): ExTRI2 (3 up, 0 down); PMID 36109428
- IL6 (interleukin 6): ExTRI2; PMID 24476135
- COTL1 (coactosin like F-actin binding protein 1): ExTRI2; PMID 18783612
- ITPR1 (inositol 1,4,5-trisphosphate receptor type 1): ExTRI2; PMID 30282030
- LAMC2 (laminin subunit gamma 2): ExTRI2; PMID 18783612
- CCND1 (cyclin D1): ExTRI2; PMID 30542730
- LINC00664 (long independently transcribed non-coding RNA 664): ExTRI2; PMID 34582069
- NLRP3 (NLR family pyrin domain containing 3): ExTRI2 (3 up, 0 down); PMID 37904708, 38003466
- BAX (BCL2 associated X, apoptosis regulator): ExTRI2; PMID 30542730
- BDNF (brain derived neurotrophic factor): ExTRI2; PMID 18783612
- MBNL1 (muscleblind like splicing regulator 1): ExTRI2; PMID 35112997
- IGFBP2 (insulin like growth factor binding protein 2): ExTRI2, GEREDB (3 up, 0 down); PMID 11953011, 11709547
- SPX (spexin hormone): ExTRI2; PMID 36087747
- CCND3 (cyclin D3): ExTRI2; PMID 15117941
- INS (insulin): ExTRI2; PMID 34787071
- HOXA10 (homeobox A10): ExTRI2; PMID 15117941
- KCNQ1 (potassium voltage-gated channel subfamily Q member 1): ExTRI2; PMID 32596959
- SLPI (secretory leukocyte peptidase inhibitor): ExTRI2, NTNU Curated (6 up, 0 down); PMID 16384861, 18783612
- TRIM33 (tripartite motif containing 33): ExTRI2 (3 up, 0 down); PMID 36301038
- HAAO (3-hydroxyanthranilate 3,4-dioxygenase): ExTRI2; PMID 37644041
- PADI4 (peptidyl arginine deiminase 4): ExTRI2; PMID 36113195
- PFKFB3 (6-phosphofructo-2-kinase/fructose-2,6-biphosphatase 3): ExTRI2; PMID 34612136
- IGFBP1 (insulin like growth factor binding protein 1): ExTRI2 (2 up, 0 down); PMID 20410205
- HBB (hemoglobin subunit beta): ExTRI2; PMID 30465532
- FXYD5 (FXYD domain containing ion transport regulator 5): ExTRI2; PMID 18783612
- MAPKAPK3 (MAPK activated protein kinase 3): ExTRI2; PMID 18783612
- NID2 (nidogen 2): ExTRI2; PMID 18783612
- PECAM1 (platelet and endothelial cell adhesion molecule 1): ExTRI2; PMID 36109428
- RXRA (retinoid X receptor alpha): ExTRI2; PMID 18783612
- NR3C1 (nuclear receptor subfamily 3 group C member 1): ExTRI2; PMID 18783612
- CEBPD (CCAAT enhancer binding protein delta): ExTRI2; PMID 24220850
- TP53 (tumor protein p53): ExTRI2 (4 up, 0 down); PMID 25242357, 30542730, 37245696
- TLR2 (toll like receptor 2): ExTRI2 (2 up, 0 down); PMID 38062733, 36815257
- MYC (MYC proto-oncogene, bHLH transcription factor): ExTRI2; PMID 21543766
- PTCH1 (patched 1): ExTRI2; PMID 18783612
- PHLPP2 (PH domain and leucine rich repeat protein phosphatase 2): ExTRI2; PMID 37498069
- RGS2 (regulator of G protein signaling 2): ExTRI2; PMID 36098468
- CDK4 (cyclin dependent kinase 4): ExTRI2; PMID 30542730
- CYP26A1 (cytochrome P450 family 26 subfamily A member 1): ExTRI2 (2 up, 0 down); PMID 29781215
- AMIGO2 (adhesion molecule with Ig like domain 2): ExTRI2; PMID 18783612
- C1QTNF12 (C1q and TNF related 12): NTNU Curated (2 up, 0 down); PMID 24358263
- SNX5 (sorting nexin 5): ExTRI2 (2 up, 0 down); PMID 35024436
- CLIC4 (CLIC family member 4): ExTRI2; PMID 18783612
- COL4A1 (collagen type IV alpha 1 chain): ExTRI2; PMID 18783612

Repressed targets (63):
- ABCC4 (ATP binding cassette subfamily C member 4 (PEL blood group)): ExTRI2; PMID 18783612
- ACBD3 (acyl-CoA binding domain containing 3): ExTRI2; PMID 18783612
- AKR7A2 (aldo-keto reductase family 7 member A2): ExTRI2; PMID 18783612
- AKT1 (AKT serine/threonine kinase 1): ExTRI2 (0 up, 3 down); PMID 24737412
- ALDH1A1 (aldehyde dehydrogenase 1 family member A1): ExTRI2; PMID 18783612
- ANK3 (ankyrin 3): ExTRI2; PMID 18783612
- AR (androgen receptor): ExTRI2; PMID 34703906
- BCL2 (BCL2 apoptosis regulator): ExTRI2; PMID 30542730
- BMP2 (bone morphogenetic protein 2): ExTRI2; PMID 20410205
- CALB1 (calbindin 1): ExTRI2; PMID 18783612
- CALM3 (calmodulin 3): ExTRI2; PMID 33281552
- CDH2 (cadherin 2): ExTRI2; PMID 30542730
- CXCL12 (C-X-C motif chemokine ligand 12): ExTRI2; PMID 37010151
- CXCR4 (C-X-C motif chemokine receptor 4): ExTRI2 (1 up, 1 down); PMID 37010151, 18783612
- CYP11A1 (cytochrome P450 family 11 subfamily A member 1): ExTRI2, NTNU Curated (0 up, 2 down); PMID 18056793
- CYP1A1 (cytochrome P450 family 1 subfamily A member 1): ExTRI2, GEREDB, NTNU Curated (0 up, 3 down); PMID 12036432, 1356762, 37737576
- DBP (D-box binding PAR bZIP transcription factor): ExTRI2 (1 up, 2 down); PMID 32241200
- DDAH2 (DDAH family member 2, ADMA-independent): ExTRI2 (0 up, 3 down); PMID 34787071
- ESR1 (estrogen receptor 1): ExTRI2 (0 up, 5 down); PMID 20164373, 17717078, 21543766
- FGFR1 (fibroblast growth factor receptor 1): ExTRI2, GEREDB (2 up, 1 down); PMID 20554758
- FZD5 (frizzled class receptor 5): ExTRI2 (0 up, 5 down); PMID 29621541, 30711249, 18783612
- GHR (growth hormone receptor): ExTRI2; PMID 12529387
- GLI1 (GLI family zinc finger 1): ExTRI2; PMID 24476135
- ISG15 (ISG15 ubiquitin like modifier): ExTRI2 (0 up, 4 down); PMID 26210742
- ITGA6 (integrin subunit alpha 6): ExTRI2 (0 up, 6 down); PMID 34968869, 25288800
- ITGB1 (integrin subunit beta 1): ExTRI2 (0 up, 4 down); PMID 34968869
- ITGB8 (integrin subunit beta 8): ExTRI2; PMID 18783612
- JAG2 (jagged canonical Notch ligand 2): ExTRI2; PMID 24476135
- KLF13 (KLF transcription factor 13): ExTRI2; PMID 22993382, 20410205
- KLF2 (KLF transcription factor 2): ExTRI2; PMID 34311651
- LDLR (low density lipoprotein receptor): ExTRI2, NTNU Curated (0 up, 2 down); PMID 18056793
- MMP2 (matrix metallopeptidase 2): ExTRI2; PMID 30542730
- MMP28 (matrix metallopeptidase 28): ExTRI2 (0 up, 3 down); PMID 30913394
- MMP9 (matrix metallopeptidase 9): ExTRI2 (0 up, 8 down); PMID 29107105, 30542730, 33659208
- NFE2L2 (NFE2 like bZIP transcription factor 2): ExTRI2; PMID 36359788
- NOTCH1 (notch receptor 1): ExTRI2, NTNU Curated (0 up, 4 down); PMID 21280156, 37258472, 34363722
- PAX2 (paired box 2): ExTRI2; PMID 18783612
- PCNA (proliferating cell nuclear antigen): ExTRI2; PMID 35501353
- PGR (progesterone receptor): ExTRI2, TRRUST (0 up, 2 down); PMID 20463357, 25313913, 17717078, 15917344, 32046384
- PHB2 (prohibitin 2): ExTRI2 (0 up, 3 down); PMID 18835980
- PLAT (plasminogen activator, tissue type): ExTRI2; PMID 26966581
- PMAIP1 (phorbol-12-myristate-13-acetate-induced protein 1): ExTRI2, TRRUST (1 up, 1 down); PMID 22144178
- PPARG (peroxisome proliferator activated receptor gamma): ExTRI2, NTNU Curated (2 up, 1 down); PMID 20725087, 25686501, 36359788
- PPP1R15A (protein phosphatase 1 regulatory subunit 15A): ExTRI2 (0 up, 2 down); PMID 35501353
- PPP3CA (protein phosphatase 3 catalytic subunit alpha): ExTRI2; PMID 25641762
- PRAP1 (proline rich acidic protein 1): ExTRI2; PMID 29107105
- PRDX6 (peroxiredoxin 6): ExTRI2 (0 up, 6 down); PMID 33547545, 35455944, 31569690
- PTEN (phosphatase and tensin homolog): ExTRI2; PMID 37904708
- PTGS2 (prostaglandin-endoperoxide synthase 2): ExTRI2; PMID 31894280
- RAB25 (RAB25, member RAS oncogene family): ExTRI2; PMID 18783612
- RB1 (RB transcriptional corepressor 1): ExTRI2; PMID 17717078
- S100A6 (S100 calcium binding protein A6): ExTRI2; PMID 17717078
- SCD (stearoyl-CoA desaturase): ExTRI2; PMID 35609330
- SHH (sonic hedgehog signaling molecule): ExTRI2; PMID 31782614, 24476135
- STAR (steroidogenic acute regulatory protein): ExTRI2, NTNU Curated (0 up, 2 down); PMID 18056793
- STAT1 (signal transducer and activator of transcription 1): ExTRI2; PMID 18783612
- SULT1A1 (sulfotransferase family 1A member 1): ExTRI2; PMID 18783612
- TERT (telomerase reverse transcriptase): ExTRI2; PMID 21543766
- TFAP2A (transcription factor AP-2 alpha): ExTRI2, NTNU Curated (1 up, 1 down); PMID 9858544
- TNF (tumor necrosis factor): ExTRI2 (1 up, 1 down); PMID 29107105, 24476135
- TRAF2 (TNF receptor associated factor 2): ExTRI2 (0 up, 2 down); PMID 34311651
- TXNRD2 (thioredoxin reductase 2): ExTRI2, NTNU Curated (0 up, 3 down); PMID 24613345, 31295469
- VEGFA (vascular endothelial growth factor A): ExTRI2 (1 up, 1 down); PMID 29107105, 36109428, 31425004

Targets with no sign in the literature, given a positive sign by the database's default rules (11):
- CYP1B1 (cytochrome P450 family 1 subfamily B member 1): ExTRI2; PMID 37644041
- BMAL1 (basic helix-loop-helix ARNT like 1): ExTRI2; PMID 37625522
- CLOCK (clock circadian regulator): ExTRI2; PMID 32241200
- TNFRSF8 (TNF receptor superfamily member 8): ExTRI2; PMID 22259059
- CCNY (cyclin Y): ExTRI2; PMID 11948404
- CD36 (CD36 molecule (CD36 blood group)): ExTRI2; PMID 34708234
- TOR4A (torsin family 4 member A): ExTRI2; PMID 18783612
- DUSP14 (dual specificity phosphatase 14): ExTRI2; PMID 33107352, 29860460
- DKK1 (dickkopf Wnt signaling pathway inhibitor 1): ExTRI2, NTNU Curated; PMID 22259059
- FAM171A1 (family with sequence similarity 171 member A1): ExTRI2; PMID 18783612
- RHEX (regulator of hemoglobinization and erythroid cell expansion): ExTRI2; PMID 18783612
